A KEGG ortholog group

[Functional classification]
- KEGG Orthology (KO) > Not Included in Pathway or Brite > Unclassified: metabolism > Glycan metabolism

This ortholog is mycofactocin glycosyltransferase.
KEGG ortholog K24698
Symbol: mftF

[Genes in model organisms]
- Mycobacterium tuberculosis H37Rv: Rv0696

[Cross-references]
- COG: COG1216
- CAZy: GT2

[References]
- Pena-Ortiz L et al. Structure elucidation of the redox cofactor mycofactocin reveals oligo-glycosylation by MftF. Chem Sci 11:5182-5190 (2020) PMID:33014324
